Malonyl-CoA biosynthesis in Clostridium botulinum (strain ATCC 19397 / Type A)

Class: Lipid metabolism

Sub-pathway: malonyl-CoA from acetyl-CoA
Step 1 of 1: Acetyl-coenzyme A carboxylase carboxyl transferase subunit beta, gene accD (CLB_3675), UniProt A7FPN5, EC 2.1.3.15
  N(6)-carboxybiotinyl-L-lysyl-[protein] + acetyl-CoA = N(6)-biotinyl-L-lysyl-[protein] + malonyl-CoA [RHEA:54728]
  Cofactors: Zn(2+)
  Location: Cytoplasm
  Evidence for the pathway: by sequence model
